Cytochromes-D-Reduced (cpd26793) in ModelSEED biochemistry

formula C34H32FeN4O6R, charge -2; SMILES [*][Fe-2]123[n]4c5c(C)c(C=C)c4C=C4C(C)=C(C=C)C(=[N+]41)C=c1c(C)c(CCC(=O)[O-])c([n]12)=CC1=[N+]3C(=C5)[C@](C)(O)[C@@]1(O)CCC(=O)[O-]

Synonyms: a reduced cytochrome d; a reduced d-type cytochrome; reduced cytochrome D protein

MetaCyc Cytochromes-D-Reduced

Formed in:
- Cytochromes-B-Reduced + Cytochromes-D <=> Cytochromes-B + Cytochromes-D-Reduced (rxn19355)
- Cytochromes-B-Reduced + Cytochromes-D-Oxidized <=> Cytochromes-D-Reduced + FERRICYTOCHROME-B5 (rxn43169)
Consumed in:
- O2 + 2 H+ + Cytochromes-D-Reduced <=> H2O + Cytochromes-D (rxn19354)